Thiamine diphosphate biosynthesis in Pseudomonas syringae pv. tomato (strain ATCC BAA-871 / DC3000)

Class: Cofactor biosynthesis

Member: Phosphomethylpyrimidine synthase, gene thiC (PSPTO_4976), UniProt Q87VG1, EC 4.1.99.17
  5-amino-1-(5-phospho-beta-D-ribosyl)imidazole + S-adenosyl-L-methionine = 4-amino-2-methyl-5-(phosphooxymethyl)pyrimidine + CO + 5'-deoxyadenosine + formate + L-methionine + 3 H(+) [RHEA:24840]
  Cofactors: [4Fe-4S] cluster
  Evidence for the pathway: by sequence model
Member: Thiazole synthase, gene thiG (PSPTO_0434), UniProt Q88AF6, EC 2.8.1.10
  [ThiS sulfur-carrier protein]-C-terminal-Gly-aminoethanethioate + 2-iminoacetate + 1-deoxy-D-xylulose 5-phosphate = [ThiS sulfur-carrier protein]-C-terminal Gly-Gly + 2-[(2R,5Z)-2-carboxy-4-methylthiazol-5(2H)-ylidene]ethyl phosphate + 2 H2O + H(+) [RHEA:26297]
  Location: Cytoplasm
  Evidence for the pathway: by sequence model
Member: tRNA sulfurtransferase, gene thiI (PSPTO_0360), UniProt Q88AM9, EC 2.8.1.4
  [ThiI sulfur-carrier protein]-S-sulfanyl-L-cysteine + a uridine in tRNA + 2 reduced [2Fe-2S]-[ferredoxin] + ATP + H(+) = [ThiI sulfur-carrier protein]-L-cysteine + a 4-thiouridine in tRNA + 2 oxidized [2Fe-2S]-[ferredoxin] + AMP + diphosphate [RHEA:24176]
  [ThiS sulfur-carrier protein]-C-terminal Gly-Gly-AMP + S-sulfanyl-L-cysteinyl-[cysteine desulfurase] + AH2 = [ThiS sulfur-carrier protein]-C-terminal-Gly-aminoethanethioate + L-cysteinyl-[cysteine desulfurase] + A + AMP + 2 H(+) [RHEA:43340]
  Location: Cytoplasm
  Evidence for the pathway: by sequence model

Sub-pathway: thiamine phosphate from 4-amino-2-methyl-5-diphosphomethylpyrimidine and 4-methyl-5-(2-phosphoethyl)-thiazole
Step 1 of 1: Thiamine-phosphate synthase, gene thiE (PSPTO_4799), UniProt Q87VY6, EC 2.5.1.3
  2-[(2R,5Z)-2-carboxy-4-methylthiazol-5(2H)-ylidene]ethyl phosphate + 4-amino-2-methyl-5-(diphosphooxymethyl)pyrimidine + 2 H(+) = thiamine phosphate + CO2 + diphosphate [RHEA:47844]
  2-(2-carboxy-4-methylthiazol-5-yl)ethyl phosphate + 4-amino-2-methyl-5-(diphosphooxymethyl)pyrimidine + 2 H(+) = thiamine phosphate + CO2 + diphosphate [RHEA:47848]
  4-methyl-5-(2-phosphooxyethyl)-thiazole + 4-amino-2-methyl-5-(diphosphooxymethyl)pyrimidine + H(+) = thiamine phosphate + diphosphate [RHEA:22328]
  Cofactors: Mg(2+)
  Function: Condenses 4-methyl-5-(beta-hydroxyethyl)thiazole monophosphate (THZ-P) and 2-methyl-4-amino-5-hydroxymethyl pyrimidine pyrophosphate (HMP-PP) to form thiamine monophosphate (TMP).
  Evidence for the pathway: by sequence model
